Pathway figure: Schematic overview of glycine metabolism and six genetic loci for glycine in/near genes encoding enzymes related to glycine metabolism
Paper: Assessing the causal association of glycine with risk of cardio-metabolic diseases. Laura B. L. Wittemans, et al. Nat Commun. 2019;10:1060. PMC6400990, Fig. 2
Text mining of the figure suggests these Homo sapiens genes: GLDC, GCSH, PSPH, PHGDH, CPS1

Caption: Schematic overview of glycine metabolism and six genetic loci for glycine in/near genes encoding enzymes related to glycine metabolism. GLDC (glycine decarboxylase) and GCSH (glycine cleavage system protein H) are part of the glycine cleavage system, the major enzyme complex responsible for glycine degradation. PHGDH (phosphoglycerate dehydrogenase) and PSPH (phosphoserine phosphatase) encode enzymes involved in the de novo biosynthesis of serine, which can be converted into and synthesised from glycine. The interconversion of glycine and serine serves as an important source of methyl groups in the folate cycle, a metabolic pathway of which the enzyme encoded by ALDH1L1 (aldehyde dehydrogenase 1 family member L1) is a component. CPS1 (carbamoyl-phosphate synthase 1) encodes the enzyme responsible for the rate-limiting step of the urea cycle which is responsible for the detoxification of ammonia. Glycine breakdown produces ammonia; changes in the efficiency of the urea cycle are therefore likely to have upstream effects on glycine metabolism. THF: tetrahydrofolate, 5,10-MTHF: N5-N10-methylenetetrahydrofolate, 10-FTHF: 10-formyltetrahydrofolate
